MNXR179297: ALLANTOATE-DEIMINASE-RXN

Reaction: CO2 + CPD-598 + NH4(+) = allantoate
Not balanced or not checked.
Compounds:
- CO2 (MNXM13; chebi:16526), CO2, charge 0, SMILES O=C=O
- CPD-598 (MNXM507053; seedM:cpd28773)
- NH4(+) (MNXM729302; chebi:28938), H4N, charge 1, SMILES [H][N+]([H])([H])[H]
- allantoate (MNXM584; chebi:17536), C4H7N4O4, charge -1, SMILES NC(=O)NC(NC(N)=O)C(=O)[O-]

The same reaction in each source database:
- ModelSEED rxn30605 (ALLANTOATE-DEIMINASE-RXN; reac_172): Allantoate = CO2 + NH3 + CPD-598
